Cdca5 (MGI:MGI:1915099)
Organism: Mus musculus
Type: Gene Ontology causal activity model

Other statements:
- Cdca5 (located in chromatin) [direct assay: PMID 23920377]